# excinuclease ABC subunit A (uvrA, PA4234)

Organism: Pseudomonas aeruginosa PAO1
Location: Cytoplasmic
General function: DNA metabolic process, nucleotide-excision repair
Specific function: excinuclease ABC activity, ATP binding, ATPase activity, catalytic activity

## Gene Ontology
Component: excinuclease repair complex
Function: excinuclease ABC activity; ATP binding; ATPase activity; catalytic activity
Process: DNA metabolic process; nucleotide-excision repair